EC 1.14.11.2: procollagen-proline 4-dioxygenase (BRENDA) (part 5 of 10)
Reaction: Procollagen L-proline + 2-oxoglutarate + O2 = procollagen trans-4-hydroxy-L-proline + succinate + CO2

Protein in Gallus gallus: studied in [Kivirikko 1980, Kivirikko 1982, Guzman 1992, Kivirikko 1989, De Waal 1988a, De Waal 1988b, Gunzler 1988a, Gunzler 1988b, Gunzler 1987, Kivirikko 1987, Cunliffe 1986, Atreya 1991, Hussain 1989, Kedersha 1985, De Jong 1984, Majamaa 1984, Majamaa 1986, De Jong 1982, Nietfeld 1980, De Jong 1991, Berg 1979, Tryggvason 1979, Tuderman 1977a, Tuderman 1977b, Myllylä 1977]; studied in [Guzman 1976, Rapaka 1976, Tuderman 1975, Berg 1973a, Kivirikko 1972, Kivirikko 1967, Koivu 1986, Hutton 1967, De Waal 1985, De Waal 1987, Turpeenniemi-Hujanen 1984, Guzman 1982, Berg 1973b, Baader 1994, Annunen 1997, Franklin 2001, Vasta 2018]
Reaction and mechanism in Gallus gallus: procollagen L-proline + 2-oxoglutarate + O2 = procollagen trans-4-hydroxy-L-proline + succinate + CO2 (mechanism) [Kivirikko 1980, De Jong 1991]; procollagen L-proline + 2-oxoglutarate + O2 = procollagen trans-4-hydroxy-L-proline + succinate + CO2 (mechanism, role of cosubstrates) [Tuderman 1977b]; procollagen L-proline + 2-oxoglutarate + O2 = procollagen trans-4-hydroxy-L-proline + succinate + CO2 (mechanism, kinetic analysis of the reaction sequence) [Myllylä 1977]
Natural substrates and products in Gallus gallus: procollagen L-proline + 2-oxoglutarate + O2 -> procollagen trans-4-hydroxy-L-proline + succinate + CO2 (key enzyme in collagen biosynthesis, catalyzes the conversion of selected prolyl residues to trans-hydroxyproline in nascent or completed pro-alpha chains of procollagen) [Guzman 1992]; procollagen L-proline + 2-oxoglutarate + O2 -> procollagen trans-4-hydroxy-L-proline + succinate + CO2 (the biological substrate for the enzyme is a proline residue in an appropriate sequence of a growing or newly synthesized polypeptide chain) [Kivirikko 1989]; procollagen L-proline + 2-oxoglutarate + O2 -> procollagen trans-4-hydroxy-L-proline + succinate + CO2 [Vasta 2018]
Substrates and products in Gallus gallus: proline containing peptide + 2-oxoglutarate + O2 -> 4-hydroxyproline containing peptide + succinate + CO2 (no hydroxylation of free proline, minimum sequence required X-Pro-Gly, best substrates are those where Pro precedes Gly, which can be substituted by Ala or beta-alanine. The amino acid preceding Pro can be Pro, Ala, Leu, Arg, Val, Glu, but not Gly or Ser. Additionally the sequence, the conformation and the peptide chain length influence the rate of hydroxylation) [Kivirikko 1980]; proline containing peptide + 2-oxoglutarate + O2 -> 4-hydroxyproline containing peptide + succinate + CO2 (the presence of 2-oxoglutarate is an absolute and highly specific requirement, the formation of 4-hydroxyproline is accompanied by a stoichiometric decarboxylation of 2-oxoglutarate, the oxygen of the hydroxyl group is derived from molecular oxygen, the other atom of the O2 molecule being incorporated into the succinate, the activated form of oxygen is probably superoxide) [Kivirikko 1980, Kivirikko 1987]; (L-Pro-L-Pro-Gly)10 + 2-oxoglutarate + O2 <=> (L-Pro-L-Pro-Gly)10-trans-4-hydroxy-L-proline + succinate + CO2 [Kivirikko 1982, Kivirikko 1989]; (L-Pro-L-Pro-Gly)5 + 2-oxoglutarate + O2 <=> (L-Pro-L-Pro-Gly)5-trans-4-hydroxy-L-proline + succinate + CO2 [Kivirikko 1982, Kivirikko 1989, De Jong 1984, Nietfeld 1980]; (Pro-Pro-Gly)n + 2-oxoglutarate + O2 -> (Pro-4-hydroxy-Pro-Gly)n + succinate + CO2 (n: 1,5,10; product: n: 1,5,10) [Kivirikko 1982, Kivirikko 1989, De Waal 1988a, Gunzler 1988b, Gunzler 1987, Atreya 1991, De Jong 1984, Majamaa 1984, Majamaa 1986, De Jong 1982, Nietfeld 1980, Tuderman 1977a, Tuderman 1977b, Myllylä 1977, Tuderman 1975, Berg 1973a, Kivirikko 1972, Baader 1994, Annunen 1997]; proline containing peptide + 2-oxoglutarate + O2 -> 4-hydroxyproline containing peptide + succinate + CO2 [Kivirikko 1982]; protocollagen + 2-oxoglutarate + O2 -> 4-hydroxyproline containing protocollagen + succinate + CO2 [Guzman 1992, Cunliffe 1986, Majamaa 1986, Rapaka 1976, Koivu 1986, Turpeenniemi-Hujanen 1984, Berg 1973b, Annunen 1997]; 2-oxoglutarate + O2 + ascorbate -> succinate + dehydroascorbate + CO2 + H2O (uncoupled oxidative decarboxylation) [Kivirikko 1989, De Jong 1984, Tuderman 1977b]; L-Pro-L-Pro-Gly + 2-oxoglutarate + O2 <=> L-Pro-L-Pro-Gly-trans-4-hydroxy-L-proline + succinate + CO2 [Kivirikko 1989]; protocollagen type I L-proline + 2-oxoglutarate + O2 <=> protocollagen type I-trans-4-hydroxy-L-proline + succinate + CO2 [Kivirikko 1989]
Substrates and products in Gallus gallus: procollagen L-proline + 2-oxoglutarate + O2 -> procollagen trans-4-hydroxy-L-proline + succinate + CO2 [De Waal 1988a, De Jong 1991, Tryggvason 1979]; proline containing peptide + 2-oxoglutarate + O2 -> 4-hydroxyproline containing peptide + succinate + CO2 (chelation to the enzyme-bound metal ion is important for proper binding of the substrate 2-oxoglutarate) [De Waal 1988b]; (Pro-Pro-Gly)n + 2-oxoglutarate + O2 -> (Pro-4-hydroxy-Pro-Gly)n + succinate + CO2 (structural requirement for proline hydroxylation in collagen and related peptides: supersecondary structure, consisting of PP-II followed by a beta-turn, as the conformational determinant for proline hydroxylation in nascent collagen and related substrates of the enzyme, in elastin peptides, the beta-structure appears to substitute for the PP-II structure; product: n: 1,5,10) [Atreya 1991]; proline containing peptide + 2-oxoglutarate + O2 -> 4-hydroxyproline containing peptide + succinate + CO2 (synthetic peptides) [Atreya 1991]; tert-butyloxycarbonyl-Gly-Val-Pro-Gly-Val-OH + 2-oxoglutarate + O2 -> tert-butyloxycarbonyl-Gly-Val-Hyp-Gly-Val-OH + succinate + CO2 [Atreya 1991]; tert-butyloxycarbonyl-L-Pro-L-Pro-Gly + 2-oxoglutarate + O2 <=> tert-butyloxycarbonyl-L-Pro-L-Pro-Gly-trans-4-hydroxy-L-proline + succinate + CO2 [Atreya 1991]; tert-butyloxycarbonyl-Pro-Pro-Ala-Pro-OH + 2-oxoglutarate + O2 -> 4-hydroxyproline containing peptide + succinate + CO2 [Atreya 1991]; tert-butyloxycarbonyl-Pro-Pro-Gln-Pro-OCH3 + 2-oxoglutarate + O2 -> 4-hydroxyproline containing peptide + succinate + CO2 [Atreya 1991]; tert-butyloxycarbonyl-Pro-Pro-Gly-Pro + 2-oxoglutarate + O2 -> 4-hydroxyproline containing peptide + succinate + CO2 [Atreya 1991]; tert-butyloxycarbonyl-Pro-Pro-Gly-Pro-NHCH3 + 2-oxoglutarate + O2 -> 4-hydroxyproline containing peptide + succinate + CO2 [Atreya 1991]; tert-butyloxycarbonyl-Pro-Pro-Gly-Pro-Pro-OH + 2-oxoglutarate + O2 -> 4-hydroxyproline containing peptide + succinate + CO2 [Atreya 1991]; tert-butyloxycarbonyl-Val-Pro-Gly-Val-OH + 2-oxoglutarate + O2 -> tert-butyloxycarbonyl-Val-Hyp-Gly-Val-OH + succinate + CO2 [Atreya 1991]; in the absence of a peptidylproline substrate, the oxidative decarboxylation of 2-oxoglutarate by the enzyme is stoichiometrically coupled to the oxidation of ascorbate [De Jong 1984]; carboxymethylated collagen L-proline + 2-oxoglutarate + O2 <=> carboxymethylated collagen-trans-4-hydroxy-L-proline + succinate + CO2 [Majamaa 1984]
Substrates and products in Gallus gallus: thermal denaturing of the triple-helical conformation of the substrate before hydroxylation [Majamaa 1984, Majamaa 1986, De Jong 1982, Nietfeld 1980, Tuderman 1977a, Tuderman 1977b, Tuderman 1975, Kivirikko 1972, Baader 1994]; characterization of the 2-oxoglutarate binding site of the enzyme, 2-oxosuccinate, 2-oxovalerate, 2-oxobutyrate, 3-oxoglutarate or pyridine 2,5-dicarboxylate do not replace 2-oxoglutarate as cosubstrates [Majamaa 1984]; protocollagen + 2-oxoglutarate + O2 -> 4-hydroxyproline containing protocollagen + succinate + CO2 (2-oxoadipate can replace 2-oxoglutarate as cosubstrate) [Majamaa 1984]; (Pro-Pro-Gly)n + 2-oxoglutarate + O2 -> (Pro-4-hydroxy-Pro-Gly)n + succinate + CO2 (n: 20; product: n: 20) [Kivirikko 1972]; (Pro-Pro-Gly)n + 2-oxoglutarate + O2 -> (Pro-4-hydroxy-Pro-Gly)n + succinate + CO2 (n: 20; product: n: 1,5,10) [Kivirikko 1972]; (Pro-Pro-Gly)n + 2-oxoglutarate + O2 -> (Pro-4-hydroxy-Pro-Gly)n + succinate + CO2 (n: 1,5,10; product: n: 20) [Kivirikko 1972]; Arg-Gly-(Pro-Pro-Gly)5 + 2-oxoglutarate + O2 -> 4-hydroxyproline containing peptide + succinate + CO2 [Kivirikko 1972]; Glu-Gly-(Pro-Pro-Gly)5 + 2-oxoglutarate + O2 -> 4-hydroxyproline containing peptide + succinate + CO2 [Kivirikko 1972]; (L-prolylglycyl-L-prolyl)n + 2-oxoglutarate + O2 -> 4-hydroxyproline containing peptide (molecular weight of the peptide substrate: about 4000) [Kivirikko 1967]; the enzyme is specific for proline in the second position after glycine, the position in which the hydroxyproline in collagen is found. No reaction with: free proline, glycyl-L-prolyl-L-proline or poly-L-proline II with a molecular weight of about 15000 [Kivirikko 1967]; lysine hydroxylated protocollagen + 2-oxoglutarate + O2 -> lysine 4-hydroxyproline containing protocollagen + succinate + CO2 [Turpeenniemi-Hujanen 1984]; the presence of lysyl hydroxylase in the reaction mixture has no effect on the activity of the enzyme [Turpeenniemi-Hujanen 1984]
Cofactors in Gallus gallus: ascorbate (requirement) [Kivirikko 1980, Guzman 1992, Kivirikko 1989, Tuderman 1977b, Hutton 1967]; ascorbate (probably required to prevent oxidation of the enzyme-bound Fe2+ or free enzyme between catalytic cycles, replaceability by certain reduced pteridines and thiols. Km with biological substrate: 0.1 mM, Km with synthetic substrate: 0.3 mM) [Kivirikko 1980]; ascorbate (pure enzyme, high specificity, dithiothreitol and L-cysteine are the only compounds that give more than 10% of the activity found with the optimal ascorbate concentration, some reduced pteridines give values ranging from 3 to 9%) [Kivirikko 1980]; ascorbate [Kivirikko 1982, De Waal 1988a, Gunzler 1988a, Gunzler 1988b, Gunzler 1987, Cunliffe 1986, Atreya 1991, Hussain 1989, De Jong 1984, Majamaa 1984, Majamaa 1986, De Jong 1982, De Jong 1991, Tuderman 1977a, Myllylä 1977, Guzman 1976, Tuderman 1975, Berg 1973a, Kivirikko 1972, Kivirikko 1967, Baader 1994, Annunen 1997]; 2-oxoglutarate [Guzman 1992, Hussain 1989, Guzman 1976, Berg 1973a, Kivirikko 1972, Kivirikko 1967]; ascorbate (oxygen acceptor in the decarboxylation of 2-oxoglutarate without subsequent hydroxylation of peptide substrate) [Kivirikko 1989, Kivirikko 1987]; ascorbate (highly specific for) [Kivirikko 1987]; 5,6-Isopropylideneascorbate (can replace ascorbate) [Majamaa 1986]; D-isoascorbate (can replace ascorbate) [Majamaa 1986, Hutton 1967]; analysis of the activity in the absence and presence of ascorbate [De Jong 1982]; ascorbate (completely dependent, required for activity) [Nietfeld 1980]; ascorbate (Km: 0.2 mM) [Tuderman 1977b]; the ascorbate requirement cannot be replaced by tetrahydrofolic acid, dithiothreitol, NADH2 or dithionite to any significant extent [Tuderman 1977b]; 2-oxoglutarate (no compound can replace alpha-ketoglutarate) [Hutton 1967]; ascorbate (Km: 0.2-1 mM, dependent on the concentrations of alpha-ketoglutarate and Fe2+, reduced pteridines can partially replace ascorbate) [Hutton 1967]
Metals and ions in Gallus gallus: Fe2+ (Km with biological substrate: 0.002 mM, Km with synthetic substrate: 0.004 mM) [Kivirikko 1980]; Fe2+ (very specific requirement, Fe2+ is apparently not firmly bound, the enzyme may bind 4 mol of Fe2+ at its maximum activity, there is a positive co-operativity in this binding, binding may occur to one or more SH-groups) [Kivirikko 1980]; Fe2+ [Kivirikko 1982, Guzman 1992, Gunzler 1988a, Gunzler 1988b, Kivirikko 1987, Cunliffe 1986, Atreya 1991, De Jong 1984, Majamaa 1984, De Jong 1982, De Jong 1991, Tuderman 1977a, Myllylä 1977, Guzman 1976, Tuderman 1975, Berg 1973a, Kivirikko 1972, Kivirikko 1967, Baader 1994, Annunen 1997]; Fe2+ (bound: 2 mol/mol) [Kivirikko 1989]; Fe2+ (1 mol/mol, firmly bound, required for catalytic activity, the iron is not part of a 2Fe-2S or a 4Fe-4S cluster) [Nietfeld 1980]; Fe2+ (absolute requirement, Km: 0.005 mM) [Tuderman 1977b]; Fe2+ (no compound can replace Fe2+, Km: 0.03 mM) [Hutton 1967]; Mg2+ (3% relative activity with respect to Fe2+) [Hutton 1967]; Mn2+ (10% relative activity with respect to Fe2+) [Hutton 1967]; Fe2+ bound: 2 mol/mol [De Waal 1985]; Fe2+ (required) [Vasta 2018]
Activators (+) in Gallus gallus: bovine serum albumin (activation) [Kivirikko 1980, Guzman 1992, De Waal 1988a, Gunzler 1988a, Gunzler 1988b, Gunzler 1987, Cunliffe 1986, Atreya 1991, De Jong 1984, Majamaa 1984, Majamaa 1986, De Jong 1982, Nietfeld 1980, De Jong 1991, Tuderman 1977a, Tuderman 1977b, Myllylä 1977, Guzman 1976, Tuderman 1975, Berg 1973a, Kivirikko 1972, Baader 1994]; catalase (activation) [Kivirikko 1980, Guzman 1992, De Waal 1988a, Gunzler 1988a, Gunzler 1988b, Gunzler 1987, Cunliffe 1986, Atreya 1991, De Jong 1984, Majamaa 1984, Majamaa 1986, Nietfeld 1980, De Jong 1991, Tuderman 1977a, Tuderman 1977b, Myllylä 1977, Guzman 1976, Tuderman 1975, Berg 1973a, Kivirikko 1972, Baader 1994]; dithiothreitol (activation) [Kivirikko 1980, Guzman 1992, De Waal 1988a, Gunzler 1988a, Gunzler 1988b, Gunzler 1987, Kivirikko 1987, Cunliffe 1986, Atreya 1991, De Jong 1984, Majamaa 1984, Majamaa 1986, Nietfeld 1980, De Jong 1991, Tuderman 1977a, Tuderman 1977b, Myllylä 1977, Guzman 1976, Tuderman 1975, Berg 1973a, Kivirikko 1972, Baader 1994]; bleomycin (activation) [Guzman 1992]; Chelating agents (activation) [Guzman 1992]; nucleoside triphosphates (stimulate) [Guzman 1992]; Thymol (activation) [Guzman 1992]; cysteine (activation) [Kivirikko 1987]; Lactate (stimulates, the activation of the enzyme in lactate-treated fibroblasts is correlated with a reduction in the total ADP-ribosylation) [Hussain 1989]; protein disulfide-isomerase is able to activate the purified enzyme, the activation is probably due to the repairing of disulfide exchanges ocurring in the prolyl 4-hydroxylase structure during purification and storage. Protein disulfide-isomerase is also able to reactivate the enzyme inactivated by mild H2O2 treatment [Koivu 1986]
Inhibitors (-) in Gallus gallus: (Gly-Pro-Gly)n (competitive inhibitors with respect to the polypeptide substrate) [Kivirikko 1980]; (Pro-Ala-Gly)n (competitive inhibitors with respect to the polypeptide substrate) [Kivirikko 1980]; bradykinin analogs (especially those in which the proline in the -X-Pro-Gly- triplet is replaced by certain proline analogues, the addition of a glutamyl residue to the N-terminal end of 3,4-dehydroprolyl- or trans-4-hydroxyprolyl-bradykinin considerably increases their effectiveness) [Kivirikko 1980]; catechol analogues (inhibitor of the reaction due in part to the chelation of Fe2+) [Kivirikko 1980]; dilantin (inhibitor of the reaction due in part to the chelation of Fe2+) [Kivirikko 1980]; hydralazine (inhibitor of the reaction due in part to the chelation of Fe2+) [Kivirikko 1980]; nitroblue tetrazolium (is capable of scavenging superoxide, competitive inhibitor with respect to O2) [Kivirikko 1980]; poly(L-proline) (competitive inhibitors with respect to the polypeptide substrate, the inhibition increases with chain length) [Kivirikko 1980, Kivirikko 1989]; tetracyclin (inhibitor of the reaction due in part to the chelation of Fe2+) [Kivirikko 1980]; Zn2+ [Kivirikko 1980, Kivirikko 1989, Kivirikko 1987]; 2,2'-dipyridyl [Guzman 1992, Hutton 1967]; 3,4-dihydroxybenzoate [Kivirikko 1989, Gunzler 1987, Kivirikko 1987, De Jong 1982]; Benzyloxycarbonyl-Phe-oxaproline-Gly-benzyl ester [Kivirikko 1989]; Beta-lactam antibiotics [Kivirikko 1989]; Coumalic acid (i.e. 2-oxo-1,2H-pyran-5-carboxylic acid) [Kivirikko 1989]; daunorubicin [Kivirikko 1989]; doxorubicin [Kivirikko 1989]; ethylpyridine-2,4-dicarboxylate [Kivirikko 1989]; N,N'-diethylpyridine 2,4-dicarboxamide [Kivirikko 1989]; Pyridine 2,4-dicarboxylate [Kivirikko 1989, Gunzler 1987, Kivirikko 1987, De Jong 1984, Baader 1994]; Pyridine 2,5-dicarboxylate [Kivirikko 1989, Gunzler 1987, Kivirikko 1987]; N-(4-Azido-2-nitrophenyl)-glycyl-(Pro-Pro-Gly)5 (loss of enzyme activity with (Pro-Pro-Gly)5 as a substrate upon photoaffinity labeling) [De Waal 1988a]; 5-Azidopyridine-2-carboxylic acid (incorporated in the alpha subunit of the enzyme, complete inactivation of the enzyme by incorporation of 2 mol of photoaffinity label per mol of tetramer) [De Waal 1988b]; pyridine 2-carboxylate [De Waal 1988b, Kivirikko 1987]; benzyloxycarbonyl-Phe-Opr-Gly-benzyl ester (50% inactivation in 1 h at 0.0008 mM, the most effective inhibitor within oxaproline peptides) [Gunzler 1988a]; synthetic peptides containing the non-physiologic amino acid 5-oxaproline in the sequence R1-Xaa-oxaproline-Gly-OR2 are specific syncatalytic inactivators, noncompetitive inhibition with respect to peptide substrate and ascorbate, compounds with aromatic substituents R1 and R2 are particularly effective when compared with those with an aliphatic group, inactivation is only observed in the presence of Fe2+ and 2-oxoglutarate [Gunzler 1988a]
Inhibitors (-) in Gallus gallus: daunorubicin (irreversible inhibitor, 50% inhibition after 1 h at 0.06 mM, effect dependent on the presence of iron ions) [Gunzler 1988b]; doxorubicin (irreversible inhibitor, 50% inhibition after 1 h at 0.06 mM, effect dependent on the presence of iron ions) [Gunzler 1988b]; 4-hydroxybenzoate [Gunzler 1987, Kivirikko 1987]; Coumalic acid (competitive inhibitor, potential syncatalytic inhibitor, time-dependent inactivation, increasing concentrations of Fe2+ enhance the inactivation; i.e. 2-oxo-1,2H-pyran-5-carboxylic acid) [Gunzler 1987]; 2,3-Dihydroxybenzoate [Kivirikko 1987]; 3,4-Dihydroxyphenylacetate [Kivirikko 1987]; Cu2+ [Kivirikko 1987, Rapaka 1976]; glutamyl-3,4-dehydroprolyl-bradykinin [Kivirikko 1987]; hydroxybenzene [Kivirikko 1987]; poly(L-proline) [Kivirikko 1987, Tuderman 1977b, Annunen 1997]; 2,7,8-trihydroxyanthraquinone (50% inhibition at 0.047 mM, competitive inhibitor with respect to 2-oxoglutarate, non-competitive with regard to ascorbate, uncompetitive with regard to protocollagen. The inhibition is greatly enhanced in the absence of Fe2+, structural requirements for inhibition) [Cunliffe 1986]; ADP-ribose (weak inhibitor) [Hussain 1989]; the synthesis and degradation of ADP-ribose moieties may possibly regulate prolyl hydroxylase activity in vivo [Hussain 1989]; phosphoribosyl adenosine monophosphate (46% inhibition at 25 nM, 87% inhibition at 50 nM) [Hussain 1989]; Poly(ADP-ribose) (near complete inhibition at 6 nM, the effect is noncompetitive with respect to the binding of the cofactors ascorbate and alpha-ketoglutarate or of the substrate) [Hussain 1989]; Ribosyl-ribosyl-adenine (43% inhibition at 25 nM, 85% inhibition at 50 nM) [Hussain 1989]; Ribosyl-ribosyl-hypoxanthine (40% inhibition at 25 nM, 86% inhibition at 50 nM) [Hussain 1989]; 2-oxoadipinate (competitive inhibitor with respect to 2-oxoglutarate, noncompetitive with respect to Fe2+) [Majamaa 1984]; 2-oxobutyrate (competitive inhibitor with respect to 2-oxoglutarate, noncompetitive with respect to Fe2+) [Majamaa 1984]; 2-oxosuccinate (competitive inhibitor with respect to 2-oxoglutarate, noncompetitive with respect to Fe2+; i.e. oxaloacetate) [Majamaa 1984]; 2-oxovalerate (competitive inhibitor with respect to 2-oxoglutarate, noncompetitive with respect to Fe2+) [Majamaa 1984]; 3-oxoglutarate (competitive inhibitor with respect to 2-oxoglutarate, noncompetitive with respect to Fe2+) [Majamaa 1984]; adipinate (competitive inhibitor with respect to 2-oxoglutarate, noncompetitive with respect to Fe2+) [Majamaa 1984]
Inhibitors (-) in Gallus gallus: benzene 1,2-dicarboxylate (competitive inhibitor with respect to 2-oxoglutarate, noncompetitive with respect to Fe2+) [Majamaa 1984]; Benzene 1,3-dicarboxylate (competitive inhibitor with respect to 2-oxoglutarate, noncompetitive with respect to Fe2+) [Majamaa 1984]; Benzene 1,4-dicarboxylate (competitive inhibitor with respect to 2-oxoglutarate, noncompetitive with respect to Fe2+) [Majamaa 1984]; benzoate (competitive inhibitor with respect to 2-oxoglutarate, noncompetitive with respect to Fe2+) [Majamaa 1984]; Glutarate (competitive inhibitor with respect to 2-oxoglutarate, noncompetitive with respect to Fe2+) [Majamaa 1984]; levulinate (competitive inhibitor with respect to 2-oxoglutarate, noncompetitive with respect to Fe2+) [Majamaa 1984]; malonate (competitive inhibitor with respect to 2-oxoglutarate, noncompetitive with respect to Fe2+) [Majamaa 1984]; pyridine 2,3-dicarboxylate (competitive inhibitor with respect to 2-oxoglutarate, noncompetitive with respect to Fe2+) [Majamaa 1984]; Pyridine 2,4-dicarboxylate (competitive inhibitor with respect to 2-oxoglutarate, noncompetitive with respect to Fe2+) [Majamaa 1984]; Pyridine 2,5-dicarboxylate (competitive inhibitor with respect to 2-oxoglutarate, noncompetitive with respect to Fe2+) [Majamaa 1984]; pyridine 2,6-dicarboxylate (competitive with respect to Fe2+ and noncompetitive with respect to 2-oxoglutarate) [Majamaa 1984]; pyridine 2-carboxylate (competitive inhibitor with respect to 2-oxoglutarate, noncompetitive with respect to Fe2+) [Majamaa 1984]; Pyridine 3,4-dicarboxylate (competitive inhibitor with respect to 2-oxoglutarate, noncompetitive with respect to Fe2+) [Majamaa 1984]; Pyridine 3,5-dicarboxylate (competitive inhibitor with respect to 2-oxoglutarate, noncompetitive with respect to Fe2+) [Majamaa 1984]; pyridine 3-carboxylate (competitive inhibitor with respect to 2-oxoglutarate, noncompetitive with respect to Fe2+) [Majamaa 1984]; Pyridine 4-carboxylate (competitive inhibitor with respect to 2-oxoglutarate, noncompetitive with respect to Fe2+) [Majamaa 1984]; pyruvate (competitive inhibitor with respect to 2-oxoglutarate, noncompetitive with respect to Fe2+) [Majamaa 1984]; succinate (competitive inhibitor with respect to 2-oxoglutarate, noncompetitive with respect to Fe2+) [Majamaa 1984, Myllylä 1977]; (+)-mandelate [Majamaa 1986]; (-)-mandelate [Majamaa 1986]; 1,2,3-trihydroxybenzene [Majamaa 1986]; 1,2-dihydroxybenzene (competitive with respect to 2-oxoglutarate and ascorbate, noncompetitive with respect to Fe2+) [Majamaa 1986]
Inhibitors (-) in Gallus gallus: 1,3-dihydroxybenzene (competitive with respect to 2-oxoglutarate and ascorbate, noncompetitive with respect to Fe2+) [Majamaa 1986]; 1,4-dihydroxybenzene [Majamaa 1986]; 2,3-Dihydroxybenzoate (competitive with respect to 2-oxoglutarate and ascorbate, noncompetitive with respect to Fe2+) [Majamaa 1986]; 2,4-Dihydroxybenzoate (competitive with respect to 2-oxoglutarate and ascorbate, noncompetitive with respect to Fe2+) [Majamaa 1986]; 2,5-Dihydroxybenzoate (competitive with respect to 2-oxoglutarate and ascorbate, noncompetitive with respect to Fe2+) [Majamaa 1986]; 2,6-dihydroxybenzoate (competitive with respect to 2-oxoglutarate and ascorbate, noncompetitive with respect to Fe2+) [Majamaa 1986]; 2-Hydroxybenzoate (competitive with respect to 2-oxoglutarate and ascorbate, noncompetitive with respect to Fe2+) [Majamaa 1986]; 3,4,5-Trihydroxybenzoate [Majamaa 1986]; 3,4-dihydroxybenzoate (competitive with respect to 2-oxoglutarate and ascorbate, noncompetitive with respect to Fe2+) [Majamaa 1986]; 3,4-dihydroxycinnamate (competitive with respect to 2-oxoglutarate and ascorbate) [Majamaa 1986]; 3,4-dihydroxymandelate (competitive with respect to 2-oxoglutarate and ascorbate and noncompetitive with respect to Fe2+) [Majamaa 1986]; 3,4-Dihydroxyphenylacetate (competitive with respect to 2-oxoglutarate and ascorbate, noncompetitive with respect to Fe2+) [Majamaa 1986]; 3,4-Dihydroxyphenylpropionate (competitive with respect to 2-oxoglutarate and ascorbate) [Majamaa 1986]; 3,5-Dihydroxybenzoate (competitive with respect to 2-oxoglutarate and ascorbate, noncompetitive with respect to Fe2+) [Majamaa 1986]; 3-hydroxybenzoate [Majamaa 1986]; 4-hydroxybenzoate (competitive with respect to 2-oxoglutarate, and noncompetitive with respect to ascorbate) [Majamaa 1986]; Benzene 1,4-dicarboxylate (competitive inhibition with respect to ascorbate) [Majamaa 1986]; L-galactono gamma-lactone [Majamaa 1986]; phenylacetate [Majamaa 1986]; Pyridine 2,4-dicarboxylate (uncompetitive inhibition with respect to ascorbate) [Majamaa 1986]; Pyridine 2,5-dicarboxylate (uncompetitive inhibition with respect to ascorbate) [Majamaa 1986]; pyridine 2-carboxylate (uncompetitive inhibition with respect to ascorbate) [Majamaa 1986]; (Pro-Pro-Gly)5 (at concentrations higher than 0.56 mM, substrate inhibition observed) [Nietfeld 1980]; EDTA (98-100% inhibition at 0.01 mM) [Nietfeld 1980]; sodium pyrocatechol disulfonate (98-100% inhibition at 0.1 mM) [Nietfeld 1980]
Inhibitors (-) in Gallus gallus: dithiothreitol (95-100% inhibition at 0.45 mM) [Tuderman 1977a, Koivu 1986]; 2-oxosuccinate (i.e. oxaloacetate) [Tuderman 1977b]; 3-hydroxybutyrate (less than 10% inhibition) [Tuderman 1977b]; ascorbate (at high concentrations) [Tuderman 1977b]; citrate (competitive inhibition with respect to 2-oxoglutarate) [Tuderman 1977b]; epinephrine (competitive inhibition with respect to Fe2+) [Tuderman 1977b]; Fe2+ (inhibitory at high concentrations) [Tuderman 1977b]; fumarate (competitive inhibition with respect to 2-oxoglutarate) [Tuderman 1977b]; isocitrate (competitive inhibition with respect to 2-oxoglutarate) [Tuderman 1977b]; Lactate (less than 10% inhibition) [Tuderman 1977b]; malate (competitive inhibition with respect to 2-oxoglutarate) [Tuderman 1977b]; nitroblue tetrazolium (competitive inhibition with respect to O2) [Tuderman 1977b]; oxaloacetate (competitive inhibition with respect to 2-oxoglutarate) [Tuderman 1977b]; pyruvate (competitive inhibition with respect to 2-oxoglutarate) [Tuderman 1977b]; Zn2+ (competitive inhibition with respect to Fe2+, non-competitive with respect to the polypeptide substrate and 2-oxoglutarate) [Tuderman 1977b]; CO2 (5% inhibition at 3.6 mM, 35% inhibition at 7.2 mM and 75% inhibition at 12 mM) [Myllylä 1977]; Collagen (product inhibitor, noncompetitive with respect to all substrates of the reaction) [Myllylä 1977]; poly(L-proline) (competitive inhibitor with respect to the polypeptide substrate and uncompetitive with respect to Fe2+ and 2-oxoglutarate) [Myllylä 1977]; concanavalin A (partially inhibits, when the enzyme is assayed in the absence of bovine serum albumin) [Guzman 1976]; Fe2+ [Rapaka 1976]; Pd2+ (strong irreversible inhibition, competitive with respect to Fe2+) [Rapaka 1976]; H2O2 (94% inhibition at 1 M, dissociation of the enzyme, 12% of the enzyme remains in the tetrameric form) [Koivu 1986]; EDTA [Hutton 1967]; gelatin (commercial, inhibitor) [Hutton 1967]; Ketomalonate (100% inhibition at 1 mM, acts by chelating ferrous ion rather than by competing with alpha-ketoglutarate) [Hutton 1967]; malonate (19% inhibition at 1 mM) [Hutton 1967]; oxalate (34% inhibition at 1 mM) [Hutton 1967]; propyl gallate (100% inhibition at 2 mM) [Hutton 1967]; succinate (51% inhibition at 1 mM) [Hutton 1967]; N-(4-Azido-2-nitrophenyl)-glycyl-(Pro-Pro-Gly)5 [De Waal 1985]; 5-Azidopyridine-2-carboxylic acid [De Waal 1987]; dimethyloxalylalanine (50% inhibition in chicken embryo calvaria at 1 mM) [Baader 1994]
Inhibitors (-) in Gallus gallus: dimethyloxalylglycine (50% inhibition in chicken embryo calvaria at 0.002 mM, inhibitor of hydroxyproline synthesis in embryonic chicken lung) [Baader 1994]; oxalyl-beta-alanine (competitive inhibition with respect to 2-oxoglutarate) [Baader 1994]; oxalylalanine (inhibits purified enzyme, competitive inhibition with respect to 2-oxoglutarate, 50% inhibition of microsomal enzyme at 0.123 mM) [Baader 1994]; oxalylcystine (competitive inhibition with respect to 2-oxoglutarate) [Baader 1994]; oxalylglycine (inhibits purified enzyme, competitive inhibition with respect to 2-oxoglutarate, 50% inhibition of microsomal enzyme at 0.023 mM) [Baader 1994]; oxalylproline [Baader 1994]; oxalylsarcosine (noncompetitive inhibition with respect to 2-oxoglutarate) [Baader 1994]; oxalylvaline [Baader 1994]; 1,4-dihydrophenanthroline-4-one-3-carboxylic acid (purified enzyme, competitive inhibitor of 2-oxoglutarate) [Franklin 2001]; 8-(N-butyl-N-ethylcarbamoyl)-1,4-dihydrophenanthrolin-4-one-3-carboxylic acid (purified enzyme, competitive inhibitor of 2-oxoglutarate) [Franklin 2001]; inhibition of the purified enzyme and of collagen hydroxylation in embryonic tendon fibroblast by novel phenanthrolines, structure-activity relationships [Franklin 2001]; phenanthrolines (potent competitive inhibitors inhibitory of purified enzyme; potent competitive inhibitors of collagen hydroxylation in embryonic tendon cells in vitro) [Franklin 2001]

References:
[Kivirikko 1980] Kivirikko, K.I.; Myllylä, R. The hydroxylation of prolyl and lysyl residues (1980), Enzymol. Post- transl. Modif. Proteins (Freedman, R. B. , Hawkins, H. C. , eds. ) Academic Press, New York, 1, 53-104.
[Kivirikko 1982] Kivirikko, K.I.; Myllylä, R. Posttranslational enzymes in the biosynthesis of collagen: intracellular enzymes (1982), Methods Enzymol., 82, 245-304.
[Guzman 1992] Guzman, N.A.; Ascari, W.Q.; Cutroneo, K.R.; Desnick, R.J. Comparison between avian and human prolyl 4-hydroxylases: studies on the holomeric enzymes and their constituent subunits (1992), J. Cell. Biochem., 48, 172-189.
[Kivirikko 1989] Kivirikko, K.I.; Myllylä, R.; Pihlajaniemi, T. Protein hydroxylation: prolyl 4-hydroxylase, an enzyme with four cosubstrates and a multifunctional subunit (1989), FASEB J., 3, 1609-1617.
[De Waal 1988a] De Waal, A.; de Jong, L. Processive action of the two peptide binding sites of prolyl 4-hydroxylase in the hydroxylation of procollagen (1988), Biochemistry, 27, 150-155.
[De Waal 1988b] De Waal, A.; Hartog, A.F.; de Jong, L. Localisation and quantification of the 2-oxoglutarate binding sites of prolyl 4-hydroxylase by photoaffinity labeling with tritiated 5-azidopyridine-2-carboxylic acid (1988), Biochim. Biophys. Acta, 953, 20-25.
[Gunzler 1988a] Gunzler, V.; Brocks, D.; Henke, S.; Myllylä, R.; Geiger, R.; Kivirikko, K.I. Syncatalytic inactivation of prolyl 4-hydroxylase by synthetic peptides containing the unphysiologic amino acid 5-oxaproline (1988), J. Biol. Chem., 263, 19498-19504.
[Gunzler 1988b] Gunzler, V.; Hanauske-Abel, H.M.; Myllylä, R.; Kaska, D.D.; Hanauske, A.; Kivirikko, K.I. Syncatalytic inactivation of prolyl 4-hydroxylase by anthracyclines (1988), Biochem. J., 251, 365-372.
[Gunzler 1987] Gunzler, V.; Hanauske-Abel, H.M.; Myllylä, R.; Mohr, J.; Kivirikko, K.I. Time-dependent inactivation of chick-embryo prolyl 4-hydroxylase by coumalic acid. Evidence for a syncatalytic mechanism (1987), Biochem. J., 242, 163-169.
[Kivirikko 1987] Kivirikko, K.I.; Myllylä, R. Recent developments in posttranslational modification: intracellular processing (1987), Methods Enzymol., 144, 96-114.
[Cunliffe 1986] Cunliffe, C.J.; Franklin, T.J. Inhibition of prolyl 4-hydroxylase by hydroxyanthraquinones (1986), Biochem. J., 239, 311-315.
[Atreya 1991] Atreya, P.L.; Ananthanarayanan, V.S. Interaction of prolyl 4-hydroxylase with synthetic peptide substrates. A conformational model for collagen proline hydroxylation (1991), J. Biol. Chem., 266, 2852-2858.
[Hussain 1989] Hussain, M.Z.; Ghani, Q.P.; Hunt, T.K. Inhibition of prolyl hydroxylase by poly(ADP-ribose) and phosphoribosyl-AMP. Possible role of ADP-ribosylation in intracellular prolyl hydroxylase regulation (1989), J. Biol. Chem., 264, 7850-7855.
[Kedersha 1985] Kedersha, N.L.; Tkacz, J.S.; Berg, R.A. Characterization of the oligosaccharides of prolyl hydroxylase, a microsomal glycoprotein (1985), Biochemistry, 24, 5952-5960.
[De Jong 1984] De Jong, L.; Kemp, A. Stoicheiometry and kinetics of the prolyl 4-hydroxylase partial reaction (1984), Biochim. Biophys. Acta, 787, 105-111.
[Majamaa 1984] Majamaa, K.; Hanauske-Abel, H.M.; Gunzler, V.; Kivirikko, K.I. The 2-oxoglutarate binding site of prolyl 4-hydroxylase. Identification of distinct subsites and evidence for 2-oxoglutarate decarboxylation in a ligand reaction at the enzyme-bound ferrous ion (1984), Eur. J. Biochem., 138, 239-245.
[Majamaa 1986] Majamaa, K.; Gunzler, V.; Hanauske-Abel, H.M.; Myllylä, R.; Kivirikko, K.I. Partial identity of the 2-oxoglutarate and ascorbate binding sites of prolyl 4-hydroxylase (1986), J. Biol. Chem., 261, 7819-7823.
[De Jong 1982] De Jong, L.; Albracht, S.P.J.; Kemp., A. Prolyl 4-hydroxylase activity in relation to the oxidation state of enzyme-bound iron. The role of ascorbate in peptidyl proline hydroxylation (1982), Biochim. Biophys. Acta, 704, 326-332.
[Nietfeld 1980] Nietfeld, J.J.; Kemp, A. Properties of prolyl 4-hydroxylase containing firmly-bound iron (1980), Biochim. Biophys. Acta, 613, 349-358.
[De Jong 1991] De Jong, L.; van der Kraan, I.; de Waal, A. The kinetics of the hydroxylation of procollagen by prolyl 4-hydroxylase. Proposal for a processive mechanism of binding of the dimeric hydroxylating enzyme in relation to the high kcat/Km ratio and a conformational requirement for hydroxylation of -X-Pro-Gly- sequences (1991), Biochim. Biophys. Acta, 1079, 103-111.
[Berg 1979] Berg, R.A.; Kedersha, N.L.; Guzman, N.A. Purification and partial characterization of the two nonidentical subunits of prolyl hydroxylase (1979), J. Biol. Chem., 254, 3111-3118.
[Tryggvason 1979] Tryggvason, K.; Majamaa, K.; Kivirikko, K.I. Prolyl 3-hydroxylase and 4-hydroxylase activities in certain rat and chick-embryo tissues and age-related changes in their activities in the rat (1979), Biochem. J., 178, 127-131.
[Tuderman 1977a] Tuderman, L.; Oikarinen, A.; Kivirikko, K.I. Tetramers and monomers of prolyl hydroxylase in isolated chick-embryo tendon cells. The association of inactive monomers to active tetramers and a preliminary characterization of the intracellular monomer-size protein (1977), Eur. J. Biochem., 78, 547-556.
[Tuderman 1977b] Tuderman, L.; Myllylä, R.; Kivirikko, K.I. Mechanism of the prolyl hydroxylase reaction. 1. Role of co-substrates (1977), Eur. J. Biochem., 80, 341-348.
[Myllylä 1977] Myllylä, R.; Tuderman, L.; Kivirikko, K.I. Mechanism of the prolyl hydroxylase reaction. 2. Kinetic analysis of the reaction sequence (1977), Eur. J. Biochem., 80, 349-357.
[Guzman 1976] Guzman, N.A.; Berg.R.A.; Prockop, D.J. Concanavalin A binds of purified prolyl hydroxylase and partially inhibits its enzymic activity (1976), Biochem. Biophys. Res. Commun., 73, 279-285.
[Rapaka 1976] Rapaka, R.S.; Sorensen, K.R.; Lee, S.D.; Bhatnagar, R.S. Inhibition of hydroxyproline synthesis by palladium ions (1976), Biochim. Biophys. Acta, 429, 63-71.
[Tuderman 1975] Tuderman, L.; Kuutti, E.R.; Kivirikko, K.I. An affinity-column procedure using poly(L-proline) for the purification of prolyl hydroxylase. Purification of the enzyme from chick embryos (1975), Eur. J. Biochem., 52, 9-16.
[Berg 1973a] Berg, R.A.; Prockop, D.J. Affinity column purification of protocollagen proline hydroxylase from chick embryos and further characterization of the enzyme (1973), J. Biol. Chem., 248, 1175-1182.
[Kivirikko 1972] Kivirikko, K.I.; Kishida, Y.; Sakakibara, S.; Prockop, D.J. Hydroxylation of (X-Pro-Gly)n by protocollagen proline hydroxylase. Effect of chain length, helical conformation and amino acid sequence in the substrate (1972), Biochim. Biophys. Acta, 271, 347-356.
[Kivirikko 1967] Kivirikko, K.I.; Prockop, D.J. Purification and partial characterization of the enzyme for the hydroxylation of proline in protocollagen (1967), Arch. Biochem. Biophys., 118, 611-618.
[Koivu 1986] Koivu, J.; Myllylä, R. Protein disulfide-isomerase retains procollagen prolyl 4-hydroxylase structure in its native conformation (1986), Biochemistry, 25, 5982-5986.
[Hutton 1967] Hutton, J.J.; Tappel, A.L.; Udenfried, S. Cofactor and substrate requirements of collagen proline hydroxylase (1967), Arch. Biochem. Biophys., 118, 231-240.
[De Waal 1985] De Waal, A.; de Jong, L.; Hartog, A.F.; Kemp, A. Photoaffinity labeling of peptide binding sites of prolyl 4-hydroxylase with N-(4-azido-2-nitrophenyl)glycyl-(Pro-Pro-Gly)5 (1985), Biochemistry, 24, 6493-6499.
[De Waal 1987] De Waal, A.; Hartog, A.F.; de Jong, L. Photoaffinity labeling of the 2-oxoglutarate binding site of prolyl 4-hydroxylase with 5-azidopyridine-2-carboxylic acid (1987), Biochim. Biophys. Acta, 912, 151-155.
[Turpeenniemi-Hujanen 1984] Turpeenniemi-Hujanen, T.; Myllylä, R. Concomitant hydroxylation of proline and lysine residues in collagen using purified enzymes in vitro (1984), Biochim. Biophys. Acta, 800, 59-65.
[Guzman 1982] Guzman, N.A.; Oronsky, A.L.; Suarez, G.; Meyerson, L.R.; Cutroneo, K.R.; Olsen, B.R.; Prockop, D.J. Prolyl 4-hydroxylase from human placenta. Simultaneous isolation of immunoglobulin G which binds to Ascaris cuticle collagen (1982), Coll. Relat. Res., 2, 365-380.
[Berg 1973b] Berg, R.A.; Prockop, D.J. Purification of (14C)-protocollagen and its hydroxylation by prolyl-hydroxylase (1973), Biochemistry, 12, 3395-3401.
[Baader 1994] Baader, E.; Tschank, G.; Baringhaus, K.H.; Burghard, H.; Guenzler, V. Inhibition of prolyl 4-hydroxylase by oxalyl amino acid derivatives in vitro, in isolated microsomes and in embryonic chicken tissues (1994), Biochem. J., 300, 525-530.
[Annunen 1997] Annunen, P.; Helaakoski, T.; Myllyharju, J.; Veijola, J.; Pihlajaniemi, T.; Kivirikko, K.I. Cloning of the human prolyl 4-hydroxylase a subunit isoform a(II) and characterization of the type II enzyme tetramer. The a(I) and a(II) subunits do not form a mixed a(I)a(II)b2 tetramer (1997), J. Biol. Chem., 272, 17342-17348.
[Franklin 2001] Franklin, T.J.; Morris, W.P.; Edwards, P.N.; Large, M.S.; Stephenson, R. Inhibition of prolyl 4-hydroxylase in vitro and in vivo by members of a novel series of phenanthrolinones (2001), Biochem. J., 353, 333-338.
[Vasta 2018] Vasta, J.D.; Raines, R.T. Collagen prolyl 4-hydroxylase as a therapeutic target (2018), J. Med. Chem., 61, 10403-10411 .